GMP biosynthesis in Thermotoga maritima (strain ATCC 43589 / DSM 3109 / JCM 10099 / NBRC 100826 / MSB8)

Class: Purine metabolism

Sub-pathway: GMP from XMP (L-Gln route)
Step 1 of 1: GMP synthase [glutamine-hydrolyzing], gene guaA (TM_1820), UniProt Q9X2E0, EC 6.3.5.2
  XMP + L-glutamine + ATP + H2O = GMP + L-glutamate + AMP + diphosphate + 2 H(+) [RHEA:11680]
